EC 2.3.2.1: D-glutamyltransferase (BRENDA)
Reaction: D-glutamine + D-glutamate = NH3 + gamma-D-glutamyl-D-glutamate
Class: Transferases > Acyltransferases > Aminoacyltransferases
Synonyms: D-gamma-glutamyl transpeptidase, D-glutamyl transpeptidase, gamma-GT, glutamyltransferase, D-

Protein in Bacillus subtilis: ATCC 9945 [Williams 1955]
Substrates and products in Bacillus subtilis: D-glutamine + D-glutamyl-peptide -> NH3 + 5-glutamyl-D-glutamyl-peptide [Williams 1955]; L-glutamine + D-glutamic acid -> NH3 + gamma-L-glutamyl-D-glutamate [Williams 1955]
Localisation in Bacillus subtilis: soluble [Williams 1955]
pH optimum in Bacillus subtilis: 8.8 [Williams 1955]

Protein in Homo sapiens: studied in [Lackmann 1996]
Localisation in Homo sapiens: membrane [Lackmann 1996]
Source tissue in Homo sapiens: kidney (neonatal) [Lackmann 1996]; liver (neonatal) [Lackmann 1996]

References:
[Williams 1955] Williams, W.J.; Litwin, J.; Thorne, C.B. Further studies on the biosynthesis of gamma-glutamyl peptides by transfer reactions (1955), J. Biol. Chem., 212, 427-438.
[Lackmann 1996] Lackmann, G.M. Reference values for selected enzyme activities in serum from healthy human neonates (1996), Clin. Biochem., 29, 599-602.